RHEA:22548: L-lysine 6-oxidase

Enzyme classification: EC 1.4.3.20, L-lysine 6-oxidase
Equation: L-lysine + O2 + H2O = (S)-2-amino-6-oxohexanoate + H2O2 + NH4(+)
Left side:
- L-lysine [L-lysinium(1+)]: CHEBI:32551; formula C6H15N2O2, charge 1; SMILES [NH3+]CCCC[C@H]([NH3+])C(=O)[O-]
- O2 [dioxygen]: CHEBI:15379; formula O2, charge 0; SMILES O=O
- H2O [water]: CHEBI:15377; formula H2O, charge 0; SMILES O
Right side:
- (S)-2-amino-6-oxohexanoate [L-allysine zwitterion]: CHEBI:58321; formula C6H11NO3, charge 0; SMILES [NH3+][C@@H](CCCC=O)C(=O)[O-]
- H2O2 [hydrogen peroxide]: CHEBI:16240; formula H2O2, charge 0; SMILES OO
- NH4(+) [ammonium]: CHEBI:28938; formula H4N, charge 1; SMILES [NH4+]
Reaction SMILES (left to right): [NH3+]CCCC[C@H]([NH3+])C(=O)[O-].O=O.[H]O[H]>>[H]C(=O)CCC[C@H]([NH3+])C(=O)[O-].[H]OO[H].[H][N+]([H])([H])[H]
Status: approved, chemically balanced.
Gene Ontology function: GO:0033736 L-lysine 6-oxidase activity
Cross-references: MetaCyc 1.4.3.20-RXN; KEGG R07598
Specific form of: a primary methyl amine + O2 + H2O = an aldehyde + H2O2 + NH4(+) (RHEA:16153)

Enzymes curated in Swiss-Prot (1 proteins, 1 organisms):
- Marinomonas mediterranea (strain ATCC 700492 / JCM 21426 / NBRC 103028 / MMB-1): lodA, L-lysine 6-oxidase (F2JXJ3; experimental; PMID:16547036, PMID:17030025)

Literature: PMID:16547036, PMID:17030025
